Function and core regulating mechanisms of ISCs
Microbial regulation of intestinal stem cell function: implications for alleviating intestinal injury of weaned piglets. Bo Song, et al. NPJ Biofilms Microbiomes. 2026;12(NA). PMC13223226, F1

The functional integrity of ISCs is governed by a sophisticated network of intrinsic signaling pathways (e.g., Wnt, Notch, BMP, EGF) and extrinsic cues from the niche microenvironment, including immune cells and stromal components. Created with BioRender.com

Candidate Homo sapiens genes, from OCR of the figure and alias matching: DLL1, CTNNB1, LGR5, OLFM4, ATOH1, HES1, RBPJ, EGF, EGFR, SMAD1, SMAD5, SMAD4, MTOR
